Text mining of the figure suggests these Homo sapiens genes: PIK3CA, PIK3CB, PIK3CD, PIK3CG, PIK3R3, PIK3R4, PIK3R5, PIK3R6, PIK3R1, PIK3R2, AKT1, AKT2, AKT3, PFKM, CHKA

Caption: Schematic description of CQ suppresses cell proliferation and induces apoptosis through inhibiting the PI3K/AKT signaling pathway and the Warburg effect in colorectal cancer. CQ specifically binds to CHKA and PFKM, inhibiting their expressions and enzyme activities and restricting the phosphorylation of PI3K and AKT, thereby inhibiting the PI3K/AKT pathway and the Warburg effect, exerting its anti-CRC effect
Paper: Chloroquine Suppresses Colorectal Cancer Progression via Targeting CHKA and PFKM to inhibit the PI3K/AKT Pathway and the Warburg Effect. Yanqing Liu, et al. Int J Biol Sci. 2025;21(4). PMC11844273, F7
Pathway figure: Schematic description of CQ suppresses cell proliferation and induces apoptosis through inhibiting the PI3K/AKT signaling pathway and the Warburg effect in colorectal cancer
